Candidate Homo sapiens genes, from OCR of the figure and alias matching: EGFR, PAK1, PTEN, CDC42, RAC1, MTOR

Caption: Schematic diagram of cancer cells ingesting extracellular small particles, such as protein, necrotic debris, and ATP, through macropinocytosis. The activation of Ras and PI3K pathways, by oncogenic mutations, integrin αvβ3, EGFR or PDGFR, activates upstream effectors (e.g., Ras and PI3K) which then activate downstream effectors, such as Rac1, Cdc42, and Pak1, that are significant regulators of macropinocytosis. PTEN loss can activate PI3K, which is closely linked to membrane phospholipid conversion. AMPK activation can activate Rac1, which can trigger macropinocytosis, and prompt the transport of transcription factors into the nucleus, resulting in elevated expression of lysosomal genes in the nucleus. The activation of Rac1 and Cdc42 and the lysosomal degradation of macropinocytic cargos are sensitive to pH changes, which are regulated by the Na+/H+ exchanger (NHE) and the vacuolar H+-ATPase (v-ATPase). In the lysosome, extracellular proteins, or necrotic debris, can be degraded into amino acids, which can fuel the TCA cycle, leading to increased cell growth and survival. The lysosomal degradation process of the macropinocytosed protein into amino acids can be inhibited by mTORC1. Interestingly, AMPK can antagonize the mTORC1 pathway and improve the degradation efficiency of internalized proteins in the lysosome.
Paper: Macropinocytosis: mechanism and targeted therapy in cancers. Feng Xiao, et al. Am J Cancer Res. 2021;11(1):14-30. PMC7840718, Figure 1
Pathway figure: Cancer cells ingesting extracellular small particles, such as protein, necrotic debris, and ATP, through macropinocytosis
